# Rolapitant
KEGG drug group DG01868

[Class]
- Gastrointestinal agent
- DG01762  Antiemetic
- Metabolizing enzyme substrate
- DG01633  CYP3A/CYP3A4 substrate
- DG02913  CYP3A4 substrate
- Metabolizing enzyme inhibitor
- DG01645  CYP2D6 inhibitor

[Members]
- D10742  Rolapitant (USAN/INN)
- D08988  Rolapitant hydrochloride (USAN)  <US>

[Comment]
- ATC code: A04AD14
